RPL21: pathway-derived functional interactions
Reactome functional interaction network. Organism: Homo sapiens.

RPL21 acts on [catalysis, same complex, shared input] EEF1A1.
RPL21 acts on [catalysis] EIF2S1, EIF2S2, EIF2S3.
RPL21 acts on and is acted on by [catalysis, same complex, shared input] FAU, RPL10, RPL10A, RPL11, RPL12, RPL13, RPL13A, RPL14, RPL15, RPL17, RPL18, RPL18A, RPL19, RPL22, RPL23, RPL23A, RPL24, RPL26, RPL27, RPL27A, RPL28, RPL29, RPL3, RPL30, RPL31, RPL32, RPL34, RPL35, RPL35A, RPL36, RPL36A, RPL37, RPL37A, RPL38, RPL39, RPL4, RPL41, RPL5, RPL6, RPL7, RPL7A, RPL8, RPL9, RPLP0, RPLP1, RPLP2, RPS10, RPS11, RPS12, RPS13, RPS14, RPS15, RPS15A, RPS16, RPS17, RPS18, RPS19, RPS2, RPS20, RPS21, RPS23, RPS24, RPS25, RPS26, RPS27, RPS27A, RPS28, RPS29, RPS3, RPS3A, RPS4X, RPS4Y1, RPS5, RPS6, RPS7, RPS8, RPS9, RPSA, UBA52.
RPL21 is acted on by [activation] DNAJC3, GRSF1.
RPL21 is acted on by [catalysis, same complex, shared input] SECISBP2.
RPL21 is acted on by [catalysis] SEC11A, SEC11C, SPCS1, SPCS2, SPCS3.
RPL21 is acted on by [expression control] MYC.
RPL21 is functionally linked, without direction, to [same complex, shared input] CASC3, DDOST, EEFSEC, EIF4A3, EIF4G1, EIF5B, ETF1, GSPT1, GSPT2, IMPACT, MAGOH, MAGOHB, NCBP1, NCBP2, PABPC1, PPP2CA, PPP2R1A, PPP2R2A, RBM8A, RNPS1, RPN1, RPN2, SEC61B, SEC61G, SMG1, SMG5, SMG6, SMG7, SMG8, SMG9, SRP14, SRP19, SRP54, SRP68, SRP72, SRP9, SRPRA, SRPRB, SSR1, SSR2, SSR3, SSR4, TRAM1, UPF1, UPF2, UPF3A, UPF3B.
RPL21 is functionally linked, without direction, to [same complex] EIF2AK4, GCN1.
RPL21 is functionally linked, without direction, to [shared input] DCP1A, EEF2, EIF1AX, PNRC2.